# NISCH-STK11 complex

Organism: Homo sapiens
Source: CORUM
Cell line: HEK293 cells
Purification: anti tag coimmunoprecipitation; fluorescence microscopy
Reference: PMID 23572524

Cells expressing both Nischarin (NISCH) and LKB1 (STK11) have enhanced polarity, suggesting that they cooperatively regulate cell polarity.

Subunits (2):
- NISCH (nischarin): Nischarin
- STK11 (serine/threonine kinase 11): Serine/threonine-protein kinase STK11

Functions: cytosol; protein phosphorylation; establishment of cell polarity
Disease: Nischarin (NISCH) and LKB1 (STK11) cooperativly inhibit tumor cell migration. The absence of Nischarin and LKB1 led to a dramatic increase in the formation of lung metastases.
